SUSD6 (KIAA0247)
Signalling relations curated in SPIKE. Organism: Homo sapiens.

- Upstream: MYC inhibits (-) SUSD6 by transcription regulation. MYC putative target genes [Zeller 2006, PMID 17093053]